Curated chemical-gene interactions, Comparative Toxicogenomics Database
Organism: Mus musculus

The compound results in increased expression of mRNA:
- Ahr, Arg1, Ccl1, Ccl17, Ccl2, Ccl20, Ccl4, Ccr2, Cntf, Csf2, Cspg4, Cxcl10, Cxcl12, Cyp1b1, Entpd1, Hif1a, Ifnar1, Ifnb1, Ifng, Il10, Il10ra, Il13, Il1b, Il21, Il23a, Il5, Il6, Irf3, Irf7, Irf9, Lif, Mmp12, Nos2, Tgfb2, Tgfb3, Tlr5, Tnf (PMID 30661753)

The compound results in increased activity of protein:
- Ern1, Sigmar1, Xbp1 (PMID 30661753)

Interactions in context:
- the compound binds to and results in increased activity of AHR protein (PMID 18835618)
- SIGMAR1 gene promotes the reaction [the compound results in increased expression of AHR mRNA] (PMID 30661753)
- XBP1 gene promotes the reaction [the compound results in increased expression of AHR mRNA] (PMID 30661753)
- SIGMAR1 gene mutant form inhibits the reaction [the compound results in increased expression of ARG1 mRNA] (PMID 30661753)
- XBP1 gene mutant form inhibits the reaction [the compound results in increased expression of ARG1 mRNA] (PMID 30661753)
- XBP1 gene promotes the reaction [the compound results in increased expression of ARNT mRNA] (PMID 30661753)
- SIGMAR1 gene mutant form inhibits the reaction [the compound results in increased expression of CCL1 mRNA] (PMID 30661753)
- XBP1 gene mutant form inhibits the reaction [the compound results in increased expression of CCL1 mRNA] (PMID 30661753)
- SIGMAR1 gene mutant form inhibits the reaction [the compound results in increased expression of CCL17 mRNA] (PMID 30661753)
- 1-(2-(3,4-dichlorophenyl)ethyl)-4-methylpiperazine inhibits the reaction [the compound promotes the reaction [[IL1B protein co-treated with TNF protein] results in increased expression of CCL2 mRNA]] (PMID 30661753)
- the compound promotes the reaction [[IL1B protein co-treated with TNF protein] results in increased expression of CCL2 mRNA] (PMID 30661753)
- XBP1 gene mutant form inhibits the reaction [the compound results in increased expression of CCL2 mRNA] (PMID 30661753)
- SIGMAR1 gene mutant form inhibits the reaction [the compound results in increased expression of CCL20 mRNA] (PMID 30661753)
- XBP1 gene mutant form inhibits the reaction [the compound results in increased expression of CCL20 mRNA] (PMID 30661753)
- SIGMAR1 gene mutant form inhibits the reaction [the compound results in increased expression of CCL4 mRNA] (PMID 30661753)
- SIGMAR1 gene mutant form inhibits the reaction [the compound results in increased expression of CCR2 mRNA] (PMID 30661753)
- XBP1 gene mutant form inhibits the reaction [the compound results in increased expression of CCR2 mRNA] (PMID 30661753)
- XBP1 gene promotes the reaction [the compound results in increased expression of CNTF mRNA] (PMID 30661753)
- 1-(2-(3,4-dichlorophenyl)ethyl)-4-methylpiperazine inhibits the reaction [the compound promotes the reaction [[IL1B protein co-treated with TNF protein] results in increased expression of CSF2 mRNA]] (PMID 30661753)
- the compound promotes the reaction [[IL1B protein co-treated with TNF protein] results in increased expression of CSF2 mRNA] (PMID 30661753)
- SIGMAR1 gene mutant form inhibits the reaction [the compound results in increased expression of CSF2 mRNA] (PMID 30661753)
- XBP1 gene mutant form inhibits the reaction [the compound results in increased expression of CSF2 mRNA] (PMID 30661753)
- SIGMAR1 gene promotes the reaction [the compound results in increased expression of CSPG4 mRNA] (PMID 30661753)
- XBP1 gene promotes the reaction [the compound results in increased expression of CSPG4 mRNA] (PMID 30661753)
- SIGMAR1 gene mutant form inhibits the reaction [the compound results in increased expression of CXCL10 mRNA] (PMID 30661753)
- XBP1 gene promotes the reaction [the compound results in increased expression of CXCL12 mRNA] (PMID 30661753)
- XBP1 gene promotes the reaction [the compound results in increased expression of CYP1B1 mRNA] (PMID 30661753)
- SIGMAR1 gene promotes the reaction [the compound results in increased expression of ENTPD1 mRNA] (PMID 30661753)
- XBP1 gene promotes the reaction [the compound results in increased expression of ENTPD1 mRNA] (PMID 30661753)
- 1-(2-(3,4-dichlorophenyl)ethyl)-4-methylpiperazine inhibits the reaction [the compound promotes the reaction [[IL1B protein co-treated with TNF protein] results in increased expression of ERN1 protein modified form]] (PMID 30661753)
- XBP1 gene mutant form inhibits the reaction [the compound results in increased expression of HIF1A mRNA] (PMID 30661753)
- SIGMAR1 gene promotes the reaction [the compound results in increased expression of IFNAR1 mRNA] (PMID 30661753)
- XBP1 gene promotes the reaction [the compound results in increased expression of IFNAR1 mRNA] (PMID 30661753)
- SIGMAR1 gene mutant form inhibits the reaction [the compound results in increased expression of IFNB1 mRNA] (PMID 30661753)
- SIGMAR1 gene mutant form inhibits the reaction [the compound results in increased expression of IFNG mRNA] (PMID 30661753)
- XBP1 gene mutant form inhibits the reaction [the compound results in increased expression of IFNG mRNA] (PMID 30661753)
- XBP1 gene promotes the reaction [the compound results in increased expression of IL10 mRNA] (PMID 30661753)
- SIGMAR1 gene promotes the reaction [the compound results in increased expression of IL10RA mRNA] (PMID 30661753)
- XBP1 gene mutant form inhibits the reaction [the compound results in increased expression of IL13 mRNA] (PMID 30661753)
- 1-(2-(3,4-dichlorophenyl)ethyl)-4-methylpiperazine inhibits the reaction [[IL1B protein co-treated with TNF protein co-treated with the compound] results in increased expression of RELA protein modified form] (PMID 30661753)
- 1-(2-(3,4-dichlorophenyl)ethyl)-4-methylpiperazine inhibits the reaction [[IL1B protein co-treated with TNF protein co-treated with the compound] results in increased expression of XBP1 protein modified form] (PMID 30661753)
- 1-(2-(3,4-dichlorophenyl)ethyl)-4-methylpiperazine inhibits the reaction [[IL1B protein co-treated with TNF protein co-treated with the compound] results in increased splicing of XBP1 mRNA] (PMID 30661753)
- 1-(2-(3,4-dichlorophenyl)ethyl)-4-methylpiperazine inhibits the reaction [the compound promotes the reaction [[IL1B protein co-treated with TNF protein] results in increased expression of IL6 mRNA]] (PMID 30661753)
- 1-(2-(3,4-dichlorophenyl)ethyl)-4-methylpiperazine inhibits the reaction [the compound promotes the reaction [[IL1B protein co-treated with TNF protein] results in increased expression of NOS2 mRNA]] (PMID 30661753)
- [IL1B protein co-treated with TNF protein co-treated with the compound] promotes the reaction [XBP1 protein binds to NOS2 promoter] (PMID 30661753)
- [IL1B protein co-treated with TNF protein co-treated with the compound] results in increased expression of RELA protein modified form (PMID 30661753)
- [IL1B protein co-treated with TNF protein co-treated with the compound] results in increased expression of XBP1 protein modified form (PMID 30661753)
- [IL1B protein co-treated with TNF protein co-treated with the compound] results in increased splicing of XBP1 mRNA (PMID 30661753)
- [IL1B protein co-treated with TNF protein] results in increased susceptibility to the compound (PMID 30661753)
- the compound promotes the reaction [[IL1B protein co-treated with TNF protein] results in increased expression of IL6 mRNA] (PMID 30661753)
- the compound promotes the reaction [[IL1B protein co-treated with TNF protein] results in increased expression of NOS2 mRNA] (PMID 30661753)
- SIGMAR1 gene mutant form inhibits the reaction [the compound results in increased expression of IL1B mRNA] (PMID 30661753)
- STF 083010 inhibits the reaction [the compound promotes the reaction [[IL1B protein co-treated with TNF protein] results in increased expression of NOS2 mRNA]] (PMID 30661753)
- XBP1 gene mutant form inhibits the reaction [the compound results in increased expression of IL1B mRNA] (PMID 30661753)
- SIGMAR1 gene mutant form inhibits the reaction [the compound results in increased expression of IL21 mRNA] (PMID 30661753)
- SIGMAR1 gene mutant form inhibits the reaction [the compound results in increased expression of IL23A mRNA] (PMID 30661753)
- XBP1 gene mutant form inhibits the reaction [the compound results in increased expression of IL23A mRNA] (PMID 30661753)
- XBP1 gene mutant form inhibits the reaction [the compound results in increased expression of IL5 mRNA] (PMID 30661753)
- SIGMAR1 gene mutant form inhibits the reaction [the compound results in increased expression of IL6 mRNA] (PMID 30661753)
- XBP1 gene mutant form inhibits the reaction [the compound results in increased expression of IL6 mRNA] (PMID 30661753)
- XBP1 gene promotes the reaction [the compound results in increased expression of IRF3 mRNA] (PMID 30661753)
- XBP1 gene promotes the reaction [the compound results in increased expression of IRF7 mRNA] (PMID 30661753)
- XBP1 gene promotes the reaction [the compound results in increased expression of IRF9 mRNA] (PMID 30661753)
- SIGMAR1 gene promotes the reaction [the compound results in increased expression of LIF mRNA] (PMID 30661753)
- XBP1 gene promotes the reaction [the compound results in increased expression of LIF mRNA] (PMID 30661753)
- SIGMAR1 gene mutant form inhibits the reaction [the compound results in increased expression of MMP12 mRNA] (PMID 30661753)
- XBP1 gene mutant form inhibits the reaction [the compound results in increased expression of MMP12 mRNA] (PMID 30661753)
- SIGMAR1 gene mutant form inhibits the reaction [the compound results in increased expression of NOS2 mRNA] (PMID 30661753)
- XBP1 gene mutant form inhibits the reaction [the compound results in increased expression of NOS2 mRNA] (PMID 30661753)
- the compound binds to and results in increased activity of NR1I2 protein (PMID 21115097, 33049310)
- the compound binds to and results in increased activity of PPARG protein (PMID 33049310)
- [the compound binds to and results in decreased activity of PTGS2 protein] which results in decreased chemical synthesis of and results in decreased secretion of Prostaglandin D2 (PMID 26359731)
- SIGMAR1 gene mutant form results in decreased susceptibility to the compound (PMID 30661753)
- SIGMAR1 gene promotes the reaction [the compound results in increased expression of TGFB2 mRNA] (PMID 30661753)
- XBP1 gene promotes the reaction [the compound results in increased expression of TGFB2 mRNA] (PMID 30661753)
- XBP1 gene promotes the reaction [the compound results in increased expression of TGFB3 mRNA] (PMID 30661753)
- XBP1 gene mutant form inhibits the reaction [the compound results in increased expression of TLR5 mRNA] (PMID 30661753)
- XBP1 gene mutant form inhibits the reaction [the compound results in increased expression of TNF mRNA] (PMID 30661753)
- XBP1 gene mutant form results in decreased susceptibility to the compound (PMID 30661753)

Effects on cell and tissue processes:
- the compound results in increased negative regulation of prostaglandin biosynthetic process, in Sertoli Cells, Cell Line (PMID 26359731)
- the compound results in increased positive regulation of inflammatory response, in Central Nervous System (PMID 30661753)
- [[[IL1B protein co-treated with TNF protein] results in increased susceptibility to the compound] which results in increased protein unfolding] which results in increased positive regulation of protein polymerization, in Astrocytes, Cells, Cultured (PMID 30661753)
- [[IL1B protein co-treated with TNF protein] results in increased susceptibility to the compound] which results in increased protein unfolding, in Astrocytes, Cells, Cultured (PMID 30661753)

Compound: Linuron (MeSH D008044)
